Isopentenyl diphosphate biosynthesis via DXP pathway in Synechococcus sp. (strain CC9902)

Class: Isoprenoid biosynthesis

Sub-pathway: isopentenyl diphosphate from 1-deoxy-D-xylulose 5-phosphate
Step 1 of 6: 1-deoxy-D-xylulose 5-phosphate reductoisomerase, gene dxr (Syncc9902_0689), UniProt Q3AZ20, EC 1.1.1.267
  1-deoxy-D-xylulose 5-phosphate + NADPH + H(+) => 2-C-methyl-D-erythritol 4-phosphate + NADP(+) [RHEA:13717]
  Cofactors: Mg(2+), Mn(2+)
  Evidence for the pathway: by sequence model
Step 2 of 6: 2-C-methyl-D-erythritol 4-phosphate cytidylyltransferase, gene ispD (Syncc9902_1742), UniProt Q3AWK9, EC 2.7.7.60
  2-C-methyl-D-erythritol 4-phosphate + CTP + H(+) = 4-CDP-2-C-methyl-D-erythritol + diphosphate [RHEA:13429]
  Function: Catalyzes the formation of 4-diphosphocytidyl-2-C-methyl-D-erythritol from CTP and 2-C-methyl-D-erythritol 4-phosphate (MEP).
  Evidence for the pathway: by sequence model
Step 3 of 6: 4-diphosphocytidyl-2-C-methyl-D-erythritol kinase, gene ispE (Syncc9902_1282), UniProt Q3AXF4, EC 2.7.1.148
  4-CDP-2-C-methyl-D-erythritol + ATP = 4-CDP-2-C-methyl-D-erythritol 2-phosphate + ADP + H(+) [RHEA:18437]
  Function: Catalyzes the phosphorylation of the position 2 hydroxy group of 4-diphosphocytidyl-2C-methyl-D-erythritol.
  Evidence for the pathway: by sequence model
Step 5 of 6: 4-hydroxy-3-methylbut-2-en-1-yl diphosphate synthase (ferredoxin), gene ispG (Syncc9902_1179), UniProt Q3AXP3, EC 1.17.7.1
  (2E)-4-hydroxy-3-methylbut-2-enyl diphosphate + 2 oxidized [2Fe-2S]-[ferredoxin] + H2O = 2-C-methyl-D-erythritol 2,4-cyclic diphosphate + 2 reduced [2Fe-2S]-[ferredoxin] + H(+) [RHEA:26119]
  Cofactors: [4Fe-4S] cluster
  Function: Converts 2C-methyl-D-erythritol 2,4-cyclodiphosphate (ME-2,4cPP) into 1-hydroxy-2-methyl-2-(E)-butenyl 4-diphosphate.
  Evidence for the pathway: by sequence model
Step 6 of 6: 4-hydroxy-3-methylbut-2-enyl diphosphate reductase, gene ispH (Syncc9902_0275), UniProt Q3B080, EC 1.17.7.4
  isopentenyl diphosphate + 2 oxidized [2Fe-2S]-[ferredoxin] + H2O = (2E)-4-hydroxy-3-methylbut-2-enyl diphosphate + 2 reduced [2Fe-2S]-[ferredoxin] + 2 H(+) [RHEA:24488]
  dimethylallyl diphosphate + 2 oxidized [2Fe-2S]-[ferredoxin] + H2O = (2E)-4-hydroxy-3-methylbut-2-enyl diphosphate + 2 reduced [2Fe-2S]-[ferredoxin] + 2 H(+) [RHEA:24825]
  Cofactors: [4Fe-4S] cluster
  Function: Catalyzes the conversion of 1-hydroxy-2-methyl-2-(E)-butenyl 4-diphosphate (HMBPP) into a mixture of isopentenyl diphosphate (IPP) and dimethylallyl diphosphate (DMAPP). Acts in the terminal step of the DOXP/MEP pathway for isoprenoid precursor biosynthesis.
  Evidence for the pathway: by sequence model
